# Purine regulon

Organism: Shewanella pealeana ATCC 700345
Source: RegPrecise 3
Regulator type: RNA regulatory element
Size: 2 genes in 2 operons
Method: comparative genomics reconstruction; positions are relative to the first gene's start codon

Regulated operons:
- pbuG. Element: GCGCCAACAATTTAT... at -203 (score 53.8). Genes: pbuG (Spea_3662): Guanine/hypoxanthine permease PbuG.
- add. Element: AATATTTACCGTTAA... at -193 (score 71.3). Genes: add (Spea_3392): Adenosine deaminase (EC 3.5.4.4).

Biological process: Purine metabolism
Effector: Adenine; Guanine
Regulator family: RF00167
Regulog: Purine - Shewanellaceae
